G(M2) Ganglioside
Rattus norvegicus, Comparative Toxicogenomics Database, MeSH D005678

G(M2) Ganglioside results in increased expression of protein:
- Cdkn1a (PMID 15654767)

G(M2) Ganglioside results in decreased expression of protein:
- Cdkn1b (PMID 15654767)
